ethoprop
Mus musculus, Comparative Toxicogenomics Database, MeSH C001182

Interactions in context:
- ethoprop binds to and results in increased activity of NR1I2 protein (PMID 21115097)
